Caption: Schematic diagram summarizing potential tamoxifen targets related to sphingolipid biosynthesis in Leishmania. Reduced IPC levels (blue arrows) in L. amazonensis promastigotes treated with tamoxifen are related to IPC synthase inhibition (red bars). Reduced PI and IPC intracellular levels (blue arrows) could also be related to reduced incorporation of inositol into the cell or to direct or indirect inhibition of PI and/or IPC synthase (purple bars). The increased levels of acylated ceramide may be a result from intracellular ceramide accumulation (green arrow) due to its reduced use as a source for IPC synthesis. Labeled PI observed in [3H]-Sphingosine-labeled parasites may be generated by hexadecenal pathway from sphingosine-1-phosphate degradation. DAG: diacylglycerol; CDP-DAG: cytidine diphosphate diacylglycerol; PIS: phosphatidylinositol synthase; IPC: inositolphophorylceramide; EtN-P: phosphoetalonamine; Alkyl-G3P: 1-alkylglycerol-3-phosphate; CDase: ceramidase; CDP-DAG: cytidine diphosphate diacylglycerol; CerS: ceramide synthase; DAG: diacylglycerol; EtN-P: phosphoetalonamine; IPC: inositolphophorylceramide; IPCS: inositolphosphorylceramide synthase; ISCL: inositolsphingolipid phospholipase C-like; PI: phosphatidylinositol; PIS: phosphatidylinositol synthase; S1PL: sphingosine-1-phosphate lyase; Sph-1-P: sphingosine-1-phosphate; TAM: tamoxifen. (For interpretation of the references to colour in this figure legend, the reader is referred to the Web version of this article.)
Paper: Tamoxifen inhibits the biosynthesis of inositolphosphorylceramide in Leishmania. Cristiana T. Trinconi, et al. Int J Parasitol Drugs Drug Resist. 2018 Dec;8(3):475-487. PMC6216108, F11
Pathway figure: Schematic diagram summarizing potential tamoxifen targets related to sphingolipid biosynthesis in Leishmania
